Organism: Bacillus cereus ATCC 14579
Source: RegPrecise 3
Regulator type: Transcription factor
Regulation mode: repressor
Size: 3 genes in 1 operons
Method: comparative genomics reconstruction; positions are relative to the first gene's start codon

Regulated operons:
- scrA-scrB-scrK. Site: TTGCGGAACCGGTTCCATAA at -49 (score 6.7). Genes: scrA (BC0775): Sucrose-specific PTS, IIBC component (EC 2.7.1.69); scrB (BC0774): Sucrose-6-phosphate hydrolase (EC 3.2.1.26); scrK (BC0773): Fructokinase (EC 2.7.1.4).

Regulon: ScrR2 regulon
Biological process: Sucrose utilization
Effector: Sucrose-6-phosphate
Regulator family: LacI
Regulator locus tag: BC0776
Regulog: ScrR2 - Bacillales
